Organism: Homo sapiens

Complexes listed under this subunit:
- [this subunit] x4 [PDB; PDB:7sr6]

Subunit: ERVK-11